Unsaturated fatty acid biosynthetic pathway of E
Haemophilus influenzae Rd Lacks a Stringently Conserved Fatty Acid Biosynthetic Enzyme and Thermal Control of Membrane Lipid Composition. Haihong Wang, et al. J Bacteriol. 2003 Aug;185(16):4930-4937. PMC166477, F1

Unsaturated fatty acid biosynthetic pathway of E. coli. The pathway is described in the text.
